Reaction: mannose-(inositol-P)2-ceramide, ceramide-1 (26C), yeast-specific (MNXM12203) + 100 H2O (WATER) = 100 Mannose inositol P 2 (MNXM5816) + 100 N-hexacosanoylsphinganine (MNXM63798)
Not balanced or not checked.

The same reaction in each source database:
- ModelSEED: H2O + 0.01 mannose-(inositol-P)2-ceramide, ceramide-1 (26C), yeast-specific = H+ + Ceramide-1 Sphinganine:n-C26:0) + Mannose-(inositol-P)2

Names: Mannose-(inositol-P)2-ceramide, ceramide-1 (26C) phospholipase C; MIP2C126PLC_SC

Source identifiers: ModelSEED rxn13348
MetaNetX MNXR144848
